MNXR151594: 4-trimethylammoniobutanoyl-CoA:L-carnitine CoA-transferase

Reaction: (R)-carnitine (MNXM1105737) + 4-(trimethylamino)butanoyl-CoA (MNXM738399) = (R)-carnitinyl-CoA (MNXM728470) + 4-(trimethylamino)butanoate (MNXM738927)
Mass and charge balanced.
Compounds:
- (R)-carnitine (MNXM1105737; chebi:16347), C7H15NO3, charge 0, SMILES C[N+](C)(C)C[C@H](O)CC(=O)[O-]
- 4-(trimethylamino)butanoyl-CoA (MNXM738399; chebi:61513), C28H46N8O17P3S, charge -3, SMILES CC(C)(COP(=O)([O-])OP(=O)([O-])OC[C@H]1O[C@@H](N2C=NC3=C2N=CN=C3N)[C@H](O)[C@@H]1OP(=O)([O-])[O-])[C@@H](O)C(=O)NCCC(=O)NCCSC(=O)CCC[N+](C)(C)C
- (R)-carnitinyl-CoA (MNXM728470; chebi:60932), C28H46N8O18P3S, charge -3, SMILES CC(C)(COP(=O)([O-])OP(=O)([O-])OC[C@H]1O[C@@H](N2C=NC3=C2N=CN=C3N)[C@H](O)[C@@H]1OP(=O)([O-])[O-])[C@@H](O)C(=O)NCCC(=O)NCCSC(=O)C[C@@H](O)C[N+](C)(C)C
- 4-(trimethylamino)butanoate (MNXM738927; chebi:16244), C7H15NO2, charge 0, SMILES C[N+](C)(C)CCCC(=O)[O-]
EC numbers: 2.8.3.-; 2.8.3.21 (L-carnitine CoA-transferase)

The same reaction in each source database:
- KEGG R10644 (4-trimethylammoniobutanoyl-CoA:L-carnitine CoA-transferase): 4-Trimethylammoniobutanoyl-CoA + L-Carnitine <=> 4-Trimethylammoniobutanoate + L-Carnitinyl-CoA
- MetaCyc RXN0-3601: gamma-butyrobetainyl-CoA + L-carnitine => gamma-butyrobetaine + (R)-carnitinyl-CoA
- Rhea 28418: 4-(trimethylamino)butanoyl-CoA + (R)-carnitine = (R)-carnitinyl-CoA + 4-(trimethylamino)butanoate
- ModelSEED rxn08254 (RXN0-3601.c; 4-Trimethylammoniobutanoyl-CoA:L-carnitine CoA-transferase; gamma-butyrobetainyl-CoA: carnitine CoA transferase): Carnitine + gamma-butyrobetainyl-CoA = gamma-butyrobetaine + Carnitinyl-CoA
